RSC9 (SGD:S000004596)
GO-CAM causal activity model. Organism: Saccharomyces cerevisiae S288C.

Annotated activities:
- RSC9 acts in transcription elongation by RNA polymerase II [PMID 17081996]
- RSC9 acts in chromatin remodeling [PMID 12183366]
- RSC9 acts in regulation of transcription by RNA polymerase II [PMID 11931764]
- RSC9 acts in rRNA transcription [PMID 11931764]
- RSC9 acts in nucleosome disassembly [PMID 16492771]
Other statements:
- RSC9 (part of RSC-type complex) [PMID 12183366]